SPO7, Spo7p (Saccharomyces cerevisiae S288c)

Lipid-related gene in the LIPID MAPS Proteome Database (LMP007388). Gene ID 851224. UniProt P18410.

Synonyms: -
Alternate names: Spo7p
Function: Required for sporulation. Essential for the formation of a spherical nucleus and meiotic division. Probable regulatory component of the NEM1-SPO7 complex which acts as a phosphatase and dephosphorylates PAH1/SMP2. {ECO:0000269 PubMed:15889145, ECO:0000269 PubMed:9822591}.
Subcellular Location: Endoplasmic reticulum membrane {ECO:0000269 PubMed:9822591}; Multi-pass membrane protein {ECO:0000269 PubMed:9822591}. Nucleus membrane {ECO:0000269 PubMed:9822591}; Multi-pass membrane protein {ECO:0000269 PubMed:9822591}.
Subunit: Component of the NEM1-SPO7 complex. {ECO:0000269 PubMed:9822591}.
GO process: dephosphorylation (IDA); lipid metabolic process (IEA); negative regulation of phospholipid biosynthetic process (IGI); nuclear envelope organization (IMP); sporulation resulting in formation of a cellular spore (IEA)
GO component: endoplasmic reticulum (IEA); integral component of membrane (IDA); Nem1-Spo7 phosphatase complex (IPI); nucleus (IEA)
Domains: Sporulation/nuclear morphology, Spo7